MNXR104566: Alpha-N-acetylgalactosaminide alpha-2,6-sialyltransferase 2

Reaction: CMP + a ganglioside GQ1balpha (d18:1(4E)) = CMP-N-acetyl-beta-neuraminate + a ganglioside GT1aalpha (d18:1(4E))
Not balanced or not checked.
Compounds:
- CMP (MNXM1103302; chebi:60377), C9H12N3O8P, charge -2, SMILES NC1=NC(=O)N([C@@H]2O[C@H](COP(=O)([O-])[O-])[C@@H](O)[C@H]2O)C=C1
- a ganglioside GQ1balpha (d18:1(4E)) (MNXM147031; chebi:78572), C89H143N6O55*, charge -4, SMILES [*]C(=O)N[C@@H](CO[C@@H]1O[C@H](CO)[C@@H](O[C@@H]2O[C@H](CO)[C@H](O[C@@H]3O[C@H](CO[C@]4(C(=O)[O-])C[C@H](O)[C@@H](NC(C)=O)[C@H]([C@H](O)[C@H](O)CO)O4)[C@H](O)[C@H](O[C@@H]4O[C@H](CO)[C@H](O)[C@H](O[C@]5(C(=O)[O-])C[C@H](O)[C@@H](NC(C)=O)[C@H]([C@H](O)[C@H](O)CO)O5)[C@H]4O)[C@H]3NC(C)=O)[C@H](O[C@]3(C(=O)[O-])C[C@H](O)[C@@H](NC(C)=O)[C@H]([C@H](O)[C@@H](CO)O[C@]4(C(=O)[O-])C[C@H](O)[C@@H](NC(C)=O)[C@H]([C@H](O)[C@H](O)CO)O4)O3)[C@H]2O)[C@H](O)[C@H]1O)[C@H](O)/C=C/CCCCCCCCCCCCC
- CMP-N-acetyl-beta-neuraminate (MNXM1103953; chebi:57812), C20H29N4O16P, charge -2, SMILES CC(=O)N[C@H]1[C@H]([C@H](O)[C@H](O)CO)O[C@](OP(=O)([O-])OC[C@H]2O[C@@H](N3C=CC(N)=NC3=O)[C@H](O)[C@@H]2O)(C(=O)[O-])C[C@@H]1O
- a ganglioside GT1aalpha (d18:1(4E)) (MNXM147030; chebi:78571), C78H127N5O47*, charge -3, SMILES [*]C(=O)N[C@@H](CO[C@@H]1O[C@H](CO)[C@@H](O[C@@H]2O[C@H](CO)[C@H](O[C@@H]3O[C@H](CO[C@]4(C(=O)[O-])C[C@H](O)[C@@H](NC(C)=O)[C@H]([C@H](O)[C@H](O)CO)O4)[C@H](O)[C@H](O[C@@H]4O[C@H](CO)[C@H](O)[C@H](O[C@]5(C(=O)[O-])C[C@H](O)[C@@H](NC(C)=O)[C@H]([C@H](O)[C@H](O)CO)O5)[C@H]4O)[C@H]3NC(C)=O)[C@H](O[C@]3(C(=O)[O-])C[C@H](O)[C@@H](NC(C)=O)[C@H]([C@H](O)[C@H](O)CO)O3)[C@H]2O)[C@H](O)[C@H]1O)[C@H](O)/C=C/CCCCCCCCCCCCC

The same reaction in each source database:
- BiGG ST6GALNAC26_cho (Alpha-N-acetylgalactosaminide alpha-2,6-sialyltransferase 2): H+ + CMP C9H12N3O8P + GQ1balpha = CMP-N-acetylneuraminate + GT1aalpha
